A compound

## Properties
  Formula: C21H25NO2
  Exact mass: 323.1885
  Mol weight: 323.43

## Classification
  Narcotics and psychotropics in Japan [br08308.html] > Narcotics by Cabinet Order Article 1 (163 substances)

This compound is 1-(2-Phenylethyl)-4-phenyl-4-acetoxypiperidine.
KEGG compound C22763
Also called: 1-Phenethyl-4-phenyl-4-piperidinol acetate; PEPAP

## Cross-references
  CAS: 64-52-8
  PubChem: 497620118
